MNXR180347: TR_met336_c_r

Reaction: (E)-5-hydroxyconiferyl alcohol [side 1] = (E)-5-hydroxyconiferyl alcohol [side 2]
Mass and charge balanced. Transport between compartments.
Compounds:
- (E)-5-hydroxyconiferyl alcohol (MNXM735225; chebi:31135), C10H12O4, charge 0, SMILES COC1=C(O)C(O)=CC(/C=C/CO)=C1

The same reaction in each source database:
- ModelSEED rxn33624 (TR_met336_c_r): 5-Hydroxyconiferyl alcohol [inside] = 5-Hydroxyconiferyl alcohol [outside]
